Aldh3a2, aldehyde dehydrogenase 3 family, member A2 (Macaca mulatta)

Lipid-related gene in the LIPID MAPS Proteome Database (LMP012727). Gene ID 65183. UniProt P30839.

Synonyms: Aldh4; FALDH;
Alternate names: fatty aldehyde dehydrogenase; msALDH; aldehyde dehydrogenase 4; aldehyde dehydrogenase 3A2; microsomal aldehyde dehydrogenase; aldehyde dehydrogenase family 3 member A2; alcohol dehydrogenase family 3, subfamily A2; aldehyde dehydrogenase family 3, subfamily A2;
Map Location: 10q22
EC Number: 1.2.1.3
KEGG pathways: Arginine and proline metabolism; Ascorbate and aldarate metabolism; Fatty acid degradation; GABA biosynthesis, eukaryotes, putrescine => GABA; Glycerolipid metabolism; Glycolysis / Gluconeogenesis; Histidine metabolism; Lysine degradation; Metabolic pathways; Pentose and glucuronate interconversions; Pyruvate metabolism; Tryptophan metabolism; Valine, leucine and isoleucine degradation; beta-Alanine metabolism
GO function: 3-chloroallyl aldehyde dehydrogenase activity (IDA); aldehyde dehydrogenase (NAD) activity (IEA); aldehyde dehydrogenase [NAD(P)+] activity (IEA)
GO process: formaldehyde metabolic process (IDA); response to reactive oxygen species (IDA)
GO component: cytosol (IDA); endoplasmic reticulum (IDA); extrinsic component of endoplasmic reticulum membrane (IDA); integral component of membrane (IEA); nucleus (IDA)
Domains: Aldehyde dehydrogenase N-terminal domain; Aldehyde dehydrogenase NAD(P)-dependent; Aldehyde dehydrogenase domain; Aldehyde dehydrogenase, C-terminal; Aldehyde dehydrogenase, cysteine active site; Aldehyde dehydrogenase, glutamic acid active site; Aldehyde/histidinol dehydrogenase